Organism: Homo sapiens

Regulation collected from pathway and interaction resources:
- AR (Androgen receptor) regulates transcription of [this gene product] [HTRIdb; PMID 20610535]
- E2F4 (Transcription factor E2F4) regulates transcription of [this gene product] [HTRIdb; PMID 17531812]
- Binding partners, no direction known: [this gene product] [HINT, HPRD; PMID 10358071, 10488142, 12507995]

Intercellular roles and location: cell surface, plasma membrane, receptor, transmembrane

Target: OR4F6
Identifier: Q8NGB9
Protein name: Olfactory receptor 4F6